Signalling family: NPNT signalling
Organism: Mus musculus
Source: CellChatDB v2

Ligand -> receptor pairs (+ joins subunits):
Npnt+Fras1+Frem1 -> Itga8+Itgb1 (ecm-receptor; KEGG: mmu04512)
Npnt+Fras1+Frem2 -> Itga8+Itgb1 (ecm-receptor; KEGG: mmu04512)

Ligand-side genes: Fras1 (Extracellular matrix organizing protein FRAS1); Frem1 (FRAS1-related extracellular matrix protein 1); Frem2 (FRAS1-related extracellular matrix protein 2); Npnt (Nephronectin)
Receptor genes: Itga8 (Integrin alpha-8); Itgb1 (Integrin beta-1)